technetium tc-99m tetrofosmin
Homo sapiens, Comparative Toxicogenomics Database, MeSH C078700

Interactions in context:
- ABCC1 protein affects the transport of technetium tc-99m tetrofosmin analog (PMID 15989470)
